Neuraminidase (gene NA, UniProt P16205, HMDBP14215)

Organism: Influenza B virus (B/USSR/100/83)
EC: 3.2.1.18
Specific function: Catalyzes the removal of terminal sialic acid residues from viral and cellular glycoconjugates. Cleaves off the terminal sialic acids on the glycosylated HA during virus budding to facilitate virus release. Additionally helps virus spread through the circulation by further removing sialic acids from the cell surface. These cleavages prevent self-aggregation and ensure the efficient spread of the progeny virus from cell to cell. Otherwise, infection would be limited to one round of replication. Described as a receptor-destroying enzyme because it cleaves a terminal sialic acid from the cellular receptors. May facilitate viral invasion of the upper airways by cleaving the sialic acid moieties on the mucin of the airway epithelial cells. Likely to plays a role in the budding process through its association with lipid rafts during intracellular transport. May additionally display a raft-association independent effect on budding. Plays a role in the determination of host range restriction on replication and virulence. Sialidase activity in late endosome/lysosome traffic seems to enhance virus replication.
Domains: Neur (PF00064)

Gene Ontology:
Biological process: viral budding from plasma membrane; carbohydrate metabolic process
Cellular component: integral to membrane; virion membrane; host cell plasma membrane
Molecular function: exo-alpha-(2->3)-sialidase activity; exo-alpha-(2->8)-sialidase activity; exo-alpha-(2->6)-sialidase activity; metal ion binding

References:
PMID 1695410, PMID 16192481